L-tryptophan biosynthesis in Pseudomonas fluorescens (strain ATCC BAA-477 / NRRL B-23932 / Pf-5)

Class: Amino-acid biosynthesis

Sub-pathway: L-tryptophan from chorismate
Step 2 of 5: Anthranilate phosphoribosyltransferase, gene trpD (PFL_5622), UniProt Q4K502, EC 2.4.2.18
  N-(5-phospho-beta-D-ribosyl)anthranilate + diphosphate = 5-phospho-alpha-D-ribose 1-diphosphate + anthranilate [RHEA:11768]
  Cofactors: Mg(2+)
  Evidence for the pathway: by sequence model
Step 3 of 5: N-(5'-phosphoribosyl)anthranilate isomerase, gene trpF (PFL_2072), UniProt Q4KEZ9, EC 5.3.1.24
  N-(5-phospho-beta-D-ribosyl)anthranilate = 1-(2-carboxyphenylamino)-1-deoxy-D-ribulose 5-phosphate [RHEA:21540]
  Evidence for the pathway: by sequence model
Step 4 of 5: Indole-3-glycerol phosphate synthase, gene trpC (PFL_5621), UniProt Q4K503, EC 4.1.1.48
  1-(2-carboxyphenylamino)-1-deoxy-D-ribulose 5-phosphate + H(+) = (1S,2R)-1-C-(indol-3-yl)glycerol 3-phosphate + CO2 + H2O [RHEA:23476]
  Evidence for the pathway: by sequence model
Step 5 of 5: Tryptophan synthase alpha chain, gene trpA (PFL_0036), UniProt Q4KKP5, EC 4.2.1.20
  (1S,2R)-1-C-(indol-3-yl)glycerol 3-phosphate + L-serine = D-glyceraldehyde 3-phosphate + L-tryptophan + H2O [RHEA:10532]
  Evidence for the pathway: by sequence model
Step 5 of 5: Tryptophan synthase beta chain, gene trpB (PFL_0037), UniProt Q4KKP4, EC 4.2.1.20
  (1S,2R)-1-C-(indol-3-yl)glycerol 3-phosphate + L-serine = D-glyceraldehyde 3-phosphate + L-tryptophan + H2O [RHEA:10532]
  Cofactors: pyridoxal 5'-phosphate
  Function: The beta subunit is responsible for the synthesis of L-tryptophan from indole and L-serine.
  Evidence for the pathway: by sequence model
